Type: protein
Organism: Homo sapiens

Targets:
[this protein] up-regulates the activity of MAP2K4 by phosphorylation. PMID 11416147
[this protein] up-regulates the activity of MAP2K7 by phosphorylation. PMID 11416147, PMID 12220515
[this protein] up-regulates [this protein] by phosphorylation at Thr162, Ser165, Thr161. PMID 15342622
[this protein] down-regulates the activity of ARHGDIB by phosphorylation. PMID 19272173

Regulator: MAP3K20
Identifier: Q9NYL2
Protein name: Mitogen-activated protein kinase kinase kinase 20